RHEA:85615: (2E,6E)-farnesyl diphosphate = sterpurene + diphosphate

Left side:
- (2E,6E)-farnesyl diphosphate [2-trans,6-trans-farnesyl diphosphate(3−)]: CHEBI:175763; formula C15H25O7P2, charge -3; SMILES CC(C)=CCC/C(C)=C/CC/C(C)=C/COP(=O)([O-])OP(=O)([O-])[O-]
Right side:
- sterpurene: CHEBI:234481; formula C15H24, charge 0; SMILES CC1=C2CC(C)(C)C[C@H]2C[C@]2(C)CC[C@H]12
- diphosphate [diphosphate(3−)]: CHEBI:33019; formula HO7P2, charge -3; SMILES O=P([O-])([O-])OP(=O)([O-])O
Reaction SMILES (left to right): CC(C)=CCC/C(C)=C/CC/C(C)=C/COP(=O)([O-])OP(=O)([O-])[O-]>>[H][C@@]12CC(C)(C)CC1=C(C)[C@@]1([H])CC[C@@]1(C)C2.O=P([O-])([O-])OP(=O)([O-])O
Status: approved, chemically balanced.

Enzymes curated in Swiss-Prot (2 proteins, 1 organisms):
- Psilocybe cubensis (Psychedelic mushroom) (Stropharia cubensis): cubE, Sesquiterpene synthase cubE (A0A8H7XQ49; physiological direction left-to-right; experimental; PMID:40318115); cubD, Sesquiterpene synthase cubD (A0A8H8CFI5; physiological direction left-to-right; experimental; PMID:40318115)

Literature: PMID:31101615, PMID:40318115
